Fuentealb2016 - Genome-scale metabolic reconstruction (iPF215) of Piscirickettsia salmonis LF-89 (BioModels MODEL1610250000): catalasa
Organism: Piscirickettsia salmonis
1 reaction and 1 gene.

1. hydrogen-peroxide:hydrogen-peroxide oxidoreductase (rxn00006_c0), EC 1.11.1.21, 1.11.1.6
   2 H2O2 => O2 (cpd00007_c0_c) + 2 H2O (cpd00001_c0_c)  (cytoplasm)
   Genes: 0000000.0.peg.1571